References for The Synthetic ortho-Nitrobenzyl- BODIPY Photo-caged Zn(II) Transporter (NBP-ZnT) Family (TC 2.B.113)
============================================================

Gartland, S.A., T.G. Johnson, E. Walkley, and M.J. Langton. (2023). Inter-Vesicle Signal Transduction Using a Photo-Responsive Zinc Ionophore. Angew Chem Int Ed Engl e202309080. [Epub: Ahead of Print]